Candidate Homo sapiens genes, from OCR of the figure and alias matching: MAPK14, MAPK3, MAPK8, MAPK11, MAPK13, MAPK12, MAPK1, MAPK9, MAPK10, MAK, AKT2, AKT3, AKT1

Caption: . H2S inhibits insulin secretion and regulates apoptosis of islet β cells. H2S inhibits insulin secretion from islet β cells through stimulating of KATP channels, inactivating VDCC and suppressing glucose metabolism. H2S promotes islet β cell apoptosis through phosphorylation of p38 MAPK and subsequent enhances ER stress. H2S inhibits islet β cell apoptosis through reducing thioredoxin binding protein-2 expression, inhibiting reactive oxygen species production and activating Akt signaling pathway. + indicates increase, − indicates inhibition.
Paper: Hydrogen sulfide regulates insulin secretion and insulin resistance in diabetes mellitus, a new promising target for diabetes mellitus treatment? A review. Heng Zhang, et al. J Adv Res. 2021 Jan;27:19-30. PMC7728586, F2
Pathway figure: Hydrogen sulfide regulates insulin secretion and insulin resistance in diabetes mellitus, a new promising target for diabetes mellitus treatment? A review
